Working model on how aldosterone modulates NCC through both SPAK signaling pathway and DUSP6-dependent ERK1/2 signaling pathway
Aldosterone modulates thiazide-sensitive sodium chloride cotransporter abundance via DUSP6-mediated ERK1/2 signaling pathway. Xiuyan Feng, et al. Am J Physiol Renal Physiol. 2015 May 15;308(10):F1119-F1127. PMC4437001, F8

Working model on how aldosterone modulates NCC through both SPAK signaling pathway and DUSP6-dependent ERK1/2 signaling pathway. NCC within oval circle indicates NCC accumulation in plasma membrane which consists of NCC and phosphorylated NCC (pNCC). Majority of NCC pool are present in the cytoplasm. Long arrow lines indicate either activation of the kinases or direction of chemical reaction. Long broken arrow line indicates upregulation with unknown mechanism. A t-shaped line indicates inhibition effect. NCC-Ub indicates ubiquitinated NCC. pERK1/2 indicates phospho-ERK1/2. MEK is a MAP/ERK kinase, the upstream kinase of ERK1/2. DUSP6 is a dual-specificity protein phosphatase 6 (the specific ERK1/2 phosphatase).

Text mining of the figure suggests these Homo sapiens genes: STK39, WNK4, MAPK3, MAP2K2, MAPK1, DUSP6, MAP2K1
